L-tryptophan biosynthesis in Vibrio cholerae serotype O1 (strain ATCC 39541 / Classical Ogawa 395 / O395)

Class: Amino-acid biosynthesis

Sub-pathway: L-tryptophan from chorismate
Step 2 of 5: Anthranilate phosphoribosyltransferase, gene trpD (VC0395_A0794), UniProt A5F210, EC 2.4.2.18
  N-(5-phospho-beta-D-ribosyl)anthranilate + diphosphate = 5-phospho-alpha-D-ribose 1-diphosphate + anthranilate [RHEA:11768]
  Cofactors: Mg(2+)
  Function: Catalyzes the transfer of the phosphoribosyl group of 5-phosphorylribose-1-pyrophosphate (PRPP) to anthranilate to yield N-(5'-phosphoribosyl)-anthranilate (PRA).
  Evidence for the pathway: by sequence model
Step 5 of 5: Tryptophan synthase alpha chain, gene trpA (VC0395_A0791), UniProt A5F207, EC 4.2.1.20
  (1S,2R)-1-C-(indol-3-yl)glycerol 3-phosphate + L-serine = D-glyceraldehyde 3-phosphate + L-tryptophan + H2O [RHEA:10532]
  Evidence for the pathway: by sequence model
Step 5 of 5: Tryptophan synthase beta chain, gene trpB (VC0395_A0792), UniProt A5F208, EC 4.2.1.20
  (1S,2R)-1-C-(indol-3-yl)glycerol 3-phosphate + L-serine = D-glyceraldehyde 3-phosphate + L-tryptophan + H2O [RHEA:10532]
  Cofactors: pyridoxal 5'-phosphate
  Evidence for the pathway: by sequence model
